# Neurodevelopmental disorder with dysmorphic facies, sleep disturbance, and brain abnormalities
KEGG disease H03142
Category: Congenital malformation

Neurodevelopmental disorder with dysmorphic facies, sleep disturbance, and brain abnormalities (NEDFASB) is a syndrome characterized by short stature, cerebral malformations, seizures, and global developmental delay or intellectual disability, along with a significant speech disorder and a severe sleep disorder. Affected individuals have heterozygous missense mutations in KAT5, which encodes an essential lysine acetyltransferase, previously called TIP60. KAT5 is part of a large multi-protein complex named NuA4. The local recruitment of the NuA4 complex and KAT5-mediated acetylation of conserved lysine residues on histones H4 and H2A are linked to transcriptional activation as well as the repair of DNA double-strand breaks.

Genes
  KAT5 (lysine acetyltransferase 5)

Networks
  Double-strand break repair (nt06506)

Parent group
  Neurodevelopmental disorder with histone modification defect
  Syndromic neurodevelopmental disorder

Classification
  Human diseases in ICD-11 classification > 20 Developmental anomalies > LD90  Conditions with disorders of intellectual development as a relevant clinical feature
  Pathway-based classification of diseases > Replication, repair and transcription > nt06506  Double-strand break repair

Cross-references
  ICD-11: LD90.Y
  OMIM: 619103

References
  Humbert J et al. De Novo KAT5 Variants Cause a Syndrome with Recognizable Facial Dysmorphisms, Cerebellar Atrophy, Sleep Disturbance, and Epilepsy. Am J Hum Genet 107:564-574 (2020) doi:10.1016/j.ajhg.2020.08.002
